Ortholog: effector protein SdcA
KEGG ortholog K15483
Symbol: sdcA

Pathways:
Legionellosis (map05134)
